MNXR193041: reaction in the MetaNetX namespace

Reaction: UDP (MNXM1102128) + beta-D-Glc-(1->6)-beta-D-Glc-(1->6)-beta-D-Glc-(1->4)-6-O-acetyl-beta-D-Glc-(1->4)-beta-D-Glc-(1->3)-alpha-D-Gal-PP-Und (MNXM1132309) + H(+) (MNXM1) = beta-D-Glc-(1->6)-beta-D-Glc-(1->4)-6-O-acetyl-beta-D-Glc-(1->4)-beta-D-Glc-(1->3)-alpha-D-Gal-diphosphoundecaprenol (MNXM1132308) + UDP-alpha-D-glucose (MNXM1364019)
Mass and charge balanced.
Compounds:
- UDP (MNXM1102128; chebi:58223), C9H11N2O12P2, charge -3, SMILES O=C1C=CN([C@@H]2O[C@H](COP(=O)([O-])OP(=O)([O-])[O-])[C@@H](O)[C@H]2O)C(=O)N1
- beta-D-Glc-(1->6)-beta-D-Glc-(1->6)-beta-D-Glc-(1->4)-6-O-acetyl-beta-D-Glc-(1->4)-beta-D-Glc-(1->3)-alpha-D-Gal-PP-Und (MNXM1132309; metacycM:CPD-23228), C93H152O38P2, charge -2, SMILES C/C=C(/C)CC/C=C(/C)CC/C=C(/C)CC/C=C(/C)CC/C=C(/C)CC/C=C(/C)CC/C=C(/C)CC/C=C(/C)CC/C=C(\C)CC/C=C(\C)CC/C=C(\C)COP(=O)([O-])OP(=O)([O-])O[C@H]1O[C@H](CO)[C@H](O)[C@H](O[C@@H]2O[C@H](CO)[C@@H](O[C@@H]3O[C@H](COC(C)=O)[C@@H](O[C@@H]4O[C@H](CO[C@@H]5O[C@H](CO[C@@H]6O[C@H](CO)[C@@H](O)[C@H](O)[C@H]6O)[C@@H](O)[C@H](O)[C@H]5O)[C@@H](O)[C@H](O)[C@H]4O)[C@H](O)[C@H]3O)[C@H](O)[C@H]2O)[C@H]1O
- H(+) (MNXM1; mnx:PROTON), H, charge 1, SMILES [H+]
- beta-D-Glc-(1->6)-beta-D-Glc-(1->4)-6-O-acetyl-beta-D-Glc-(1->4)-beta-D-Glc-(1->3)-alpha-D-Gal-diphosphoundecaprenol (MNXM1132308; metacycM:CPD-23227), C87H142O33P2, charge -2, SMILES C/C=C(/C)CC/C=C(/C)CC/C=C(/C)CC/C=C(/C)CC/C=C(/C)CC/C=C(/C)CC/C=C(/C)CC/C=C(/C)CC/C=C(\C)CC/C=C(\C)CC/C=C(\C)COP(=O)([O-])OP(=O)([O-])O[C@H]1O[C@H](CO)[C@H](O)[C@H](O[C@@H]2O[C@H](CO)[C@@H](O[C@@H]3O[C@H](COC(C)=O)[C@@H](O[C@@H]4O[C@H](CO[C@@H]5O[C@H](CO)[C@@H](O)[C@H](O)[C@H]5O)[C@@H](O)[C@H](O)[C@H]4O)[C@H](O)[C@H]3O)[C@H](O)[C@H]2O)[C@H]1O
- UDP-alpha-D-glucose (MNXM1364019; chebi:58885), C15H22N2O17P2, charge -2, SMILES O=C1C=CN([C@@H]2O[C@H](COP(=O)([O-])OP(=O)([O-])O[C@H]3O[C@H](CO)[C@@H](O)[C@H](O)[C@H]3O)[C@@H](O)[C@H]2O)C(=O)N1
EC numbers: 2.4.1

The same reaction in each source database:
- MetaCyc RXN-21327: UDP-alpha-D-glucose + beta-D-Glc-(1->6)-beta-D-Glc-(1->4)-6-O-acetyl-beta-D-Glc-(1->4)-beta-D-Glc-(1->3)-alpha-D-Gal-diphosphoundecaprenol => beta-D-Glc-(1->6)-beta-D-Glc-(1->6)-beta-D-Glc-(1->4)-6-O-acetyl-beta-D-Glc-(1->4)-beta-D-Glc-(1->3)-alpha-D-Gal-PP-Und + UDP + H+
